EC 2.1.1.224: 23S rRNA (adenine2503-C8)-methyltransferase (BRENDA) (part 1 of 2)
Reaction: 2 S-adenosyl-L-methionine + adenine2503 in 23S rRNA + 2 reduced [2Fe-2S] ferredoxin = S-adenosyl-L-homocysteine + L-methionine + 5'-deoxyadenosine + 8-methyladenine2503 in 23S rRNA + 2 oxidized [2Fe-2S] ferredoxin
Class: Transferases > Transferring one-carbon groups > Methyltransferases
Synonyms: Cfr, Cfr methyltransferase, Cfr rRNA methyltransferase, Cfr-like protein, ClbA, ClbB, ClbC, radical AdoMet rRNA methyltransferase, radical-S-adenosyl-L-methionine enzyme, radical-SAM enzyme, radical-SAM rRNA methyltransferase
MetaCyc pathways: linezolid resistance

Protein in Escherichia coli: studied in [Long 2006, Kehrenberg 2005, Yan 2011, Boal 2011a, Grove 2011, Schwalm 2016]; plasmid(pMS2)-encoded enzyme [Yan 2010]; Cfr is plasmid-encoded, the Escherichia coli JW2501-1 strain, that does not contain the RlmN MTase that normally mediates the m2A2503 modification, is used as the host for plasmids expressing the mutated Cfr proteins and isolation of total RNA. This is done to avoid the weak primer extension stop from the m2A2503 methylation that overlaps the Cfr-mediated m8A2503 stop and therefore interferes with assessment of the activity of the mutated Cfr proteins [Kaminska 2009]
Reaction and mechanism in Escherichia coli: 2 S-adenosyl-L-methionine + adenine2503 in 23S rRNA + 2 reduced [2Fe-2S] ferredoxin = S-adenosyl-L-homocysteine + L-methionine + 5'-deoxyadenosine + 8-methyladenine2503 in 23S rRNA + 2 oxidized [2Fe-2S] ferredoxin (the enzyme catalyzes adenosine methylation by using a radical mechanism for substrate activation. The radical chemistry is enabled by the [4Fe-4S] cluster) [Yan 2010]; 2 S-adenosyl-L-methionine + adenine2503 in 23S rRNA + 2 reduced [2Fe-2S] ferredoxin = S-adenosyl-L-homocysteine + L-methionine + 5'-deoxyadenosine + 8-methyladenine2503 in 23S rRNA + 2 oxidized [2Fe-2S] ferredoxin the methyl group is not transferred directly from S-adenosyl-L-methionine to the RNA. Reaction proceeds by a ping-pong mechanism involving intermediate methylation of a conserved cysteine residue [Grove 2011]
Natural substrates and products in Escherichia coli: 2 S-adenosyl-L-methionine + adenine2503 in 23S rRNA -> S-adenosyl-L-homocysteine + L-methionine + 5'-deoxyadenosine + 8-methyladenine2503 in 23S rRNA (Cfr is an plasmid-acquired methyltransferase that protects cells from the action of antibiotics) [Yan 2010]; 2 S-adenosyl-L-methionine + adenine2503 in 23S rRNA + 2 reduced [2Fe-2S] ferredoxin -> S-adenosyl-L-homocysteine + L-methionine + 5'-deoxyadenosine + 8-methyladenine2503 in 23S rRNA + 2 oxidized [2Fe-2S] ferredoxin [Schwalm 2016]
Substrates and products in Escherichia coli: 2 S-adenosyl-L-methionine + 2-methyladenine2503 in 23S rRNA -> S-adenosyl-L-homocysteine + L-methionine + 5'-deoxyadenosine + 2,8-dimethyladenine2503 in 23S rRNA (S-adenosylmethionine is both the methyl donor and the source of a 5'-deoxyadenosyl radical, which activates the substrate for methylation; product: incubation of Cfr with the wild-type 23S rRNA, already modified at the C2 position by the endogenous RlmN, provides 2,8-dimethyladenosine as the sole product) [Yan 2010]; 2 S-adenosyl-L-methionine + adenine2503 in 23S rRNA -> S-adenosyl-L-homocysteine + L-methionine + 5'-deoxyadenosine + 8-methyladenine2503 in 23S rRNA (S-adenosylmethionine is both the methyl donor and the source of a 5'-deoxyadenosyl radical, which activates the substrate for methylation. The enzyme can utilize protein-free 23S rRNA as a substrate, but not the fully assembled large ribosomal subunit, suggesting that the methylations take place during the assembly of the ribosome. The key recognition elements in the 23S rRNA are helices 90-92 and the adjacent single stranded RNA that encompasses A2503; product: identification of the reaction products as 8-methyladenine2503, and 2,8-dimethyladenine2503) [Yan 2010]; 2 S-adenosyl-L-methionine + adenine2503 in 23S rRNA -> S-adenosyl-L-homocysteine + L-methionine + 5'-deoxyadenosine + 8-methyladenine2503 in 23S rRNA (the newly introduced methyl group is assembled from an S-adenosyl-L-methionine (SAM)-derived methylene fragment and a hydrogen atom that had migrated from the substrate amidine carbon. Rather than activating the adenosine nucleotide of the substrate by hydrogen atom abstraction from an amidine carbon, the 5'-deoxyadenosyl radical abstracts hydrogen from the second equivalent of SAM to form the SAM-derived radical cation. This species, or its corresponding sulfur ylide, subsequently adds into the substrate, initiating hydride shift and S-adenosylhomocysteine elimination to complete the formation of the methyl group) [Yan 2011]; 2 S-adenosyl-L-methionine + adenine2503 in 23S rRNA + 2 reduced [2Fe-2S] ferredoxin -> S-adenosyl-L-homocysteine + L-methionine + 5'-deoxyadenosine + 8-methyladenine2503 in 23S rRNA + 2 oxidized [2Fe-2S] ferredoxin [Schwalm 2016]
Cofactors in Escherichia coli: reduced [2Fe-2S] ferredoxin [Schwalm 2016]; S-adenosyl-L-methionine [Schwalm 2016]
Metals and ions in Escherichia coli: Iron (the enzyme requires an intact [4Fe-S] cluster for catalysis) [Yan 2010]; Fe-S-clusters (contains a 4Fe-4S cluster. Radical-SAM enzymes contain a [4Fe-4S]+ cluster that is coordinated by the three conserved cysteine thiolate side chains in the CX3CX2C motif and one molecule of S-adenosyl-L-methionine) [Kaminska 2009]
Function in Escherichia coli: physiological function (the Cfr rRNA methyltransferase confers resistance to phenicols, lincosamides, oxazolidinones, pleuromutilins, and streptogramin A antibiotics) [Long 2006]; physiological function cfr confers combined resistance to chloramphenicol, florfenicol and clindamycin [Kehrenberg 2005]; evolution (bioinformatics analysis of the Cfr/RlmN family establishes their significant evolutionary link with radical-S-adenosyl-L-methionine enzymes. The RlmN subfamily is likely the ancestral form, whereas the Cfr subfamily arose via duplication and horizontal gene transfer) [Kaminska 2009]; although SAM is the source of the appended methyl carbon in the reactions catalyzed by RlmN and Cfr, these enzymes operate by a mechanism that is distinctly different from that of typical SAM-dependent methyltransferases. As radical SAM (RS) enzymes, RlmN and Cfr employ very similar radical-based mechanisms of catalysis, initiated by the abstraction of a hydrogen atom from a Cys-appended methyl group via a 5'-deoxyadenosyl 5'-radical. Subsequent attack of the resulting methylene radical upon the carbon atom undergoing methylation affords a protein/RNA cross-linked intermediate whose resolution requires prior proton abstraction from C2 (RlmN) or C8 (Cfr) of the substrate by an unidentified base. Conversion of the intermediate to the methylated product has also been demonstrated in the Cfr reaction. The proximity (5.0 A) of the Cys 355 side chain (the proposed site of thiyl radical formation) to the sulfur atom of Met176, a strictly conserved residue in RlmN and Cfr, might allow formation of a transient thiosulfuranyl radical [Schwalm 2016]; physiological function Cfr modifies C8 of A2503 in 23S rRNA conferring resistance to multiple classes of antibiotics. A2503 is also methylated at C8 by RlmN, which is both evolutionarily and mechanistically related to Cfr. Methylation of C8 of A2503 is the only known in vivo activity of Cfr, while RlmN also installs a C2 methyl group at adenosine 37 [Schwalm 2016]
Variants in Escherichia coli: C112A (inactive mutant enzyme) [Yan 2010]; C116A (inactive mutant enzyme) [Yan 2010]; C119A (inactive mutant enzyme) [Yan 2010]; C105A (mutation eliminates the resistance to both florfenicol and tiamulin) [Kaminska 2009]; C110A (mutation does not affect Cfr activity) [Kaminska 2009]; C112A (mutation eliminates the resistance to both florfenicol and tiamulin) [Kaminska 2009]; C116A (mutation eliminates the resistance to both florfenicol and tiamulin) [Kaminska 2009]; C119A (mutation eliminates the resistance to both florfenicol and tiamulin) [Kaminska 2009]; C338A (mutation eliminates the resistance to both florfenicol and tiamulin) [Kaminska 2009]; E91A (mutation eliminates the resistance to both florfenicol and tiamulin) [Kaminska 2009]; F118A (mutation eliminates the resistance to both florfenicol and tiamulin) [Kaminska 2009]; H214A (moderately decreased resistance to both florfenicol and tiamulin) [Kaminska 2009]; Q28A (mutation eliminates the resistance to both florfenicol and tiamulin) [Kaminska 2009]; R25A (mutation lowers the resistance to both florfenicol and tiamulin considerably) [Kaminska 2009]; S189A (mutation lowers the resistance to both florfenicol and tiamulin considerably) [Kaminska 2009]; S212A (mutation eliminates the resistance to both florfenicol and tiamulin) [Kaminska 2009]
Subunits in Escherichia coli: x * 37000, SDS-PAGE [Yan 2010]
Molecular weight in Escherichia coli: 37000 Da (x * 37000, SDS-PAGE) [Yan 2010]
Cloning in Escherichia coli: expressed as C-terminally His6-tagged enzyme, wild-type and mutant enzymes C125A, C129A and C132A [Yan 2010]
Purification in Escherichia coli: C-terminally His6-tagged wild-type enzyme and mutant enzymes C112A, C116A and C119A [Yan 2010]
Names used in Escherichia coli: Cfr methyltransferase [Long 2006, Kaminska 2009]; Cfr rRNA methyltransferase [Long 2006]; Cfr [Yan 2010, Yan 2011, Boal 2011a, Grove 2011, Schwalm 2016]; radical S-adenosylmethionine enzyme [Schwalm 2016]
Organism in Escherichia coli: plasmid-encoded Cfr [Kehrenberg 2005]

Protein in Staphylococcus aureus: gene cfr [LaMarre 2011]; cfr (E1VCY5) (gene cfr, while cfr is typically plasmid borne, in CM05 it is located on the chromosome and is coexpressed with ermB as part of the mlr operon) [Locke 2012]; methicillin-resistant, gene cfr [Challand 2013]; cfr (A5HBL2) [Wang 2013, Boal 2011b]
Reaction and mechanism in Staphylococcus aureus: 2 S-adenosyl-L-methionine + adenine2503 in 23S rRNA + 2 reduced [2Fe-2S] ferredoxin = S-adenosyl-L-homocysteine + L-methionine + 5'-deoxyadenosine + 8-methyladenine2503 in 23S rRNA + 2 oxidized [2Fe-2S] ferredoxin (enzyme Cfr consumes two AdoMet equivalents per reaction cycle to support both methyl transfer to Cfr Cys338 (AdoMet1, step 1) and subsequently generation of the 59dA. radical (AdoMet2, step2)) [Challand 2013]; 2 S-adenosyl-L-methionine + adenine2503 in 23S rRNA + 2 reduced [2Fe-2S] ferredoxin = S-adenosyl-L-homocysteine + L-methionine + 5'-deoxyadenosine + 8-methyladenine2503 in 23S rRNA + 2 oxidized [2Fe-2S] ferredoxin (reaction mechanism modeling overview) [Wang 2013]
Natural substrates and products in Staphylococcus aureus: 2 S-adenosyl-L-methionine + adenine2503 in 23S rRNA -> S-adenosyl-L-homocysteine + L-methionine + 5'-deoxyadenosine + 8-methyladenine2503 in 23S rRNA [LaMarre 2011]; 2 S-adenosyl-L-methionine + adenine2503 in 23S rRNA + 2 reduced [4Fe-4S] ferredoxin -> S-adenosyl-L-homocysteine + L-methionine + 5'-deoxyadenosine + 8-methyladenine2503 in 23S rRNA + 2 oxidized [4Fe-4S] ferredoxin [Challand 2013, Wang 2013]; enzyme Cfr methylates adenosine 2503 of the 23S rRNA in the peptidyltransferase centre (P-site) of the bacterial ribosome. In wild-type Cfr, where Cys338 is methylated, S-adenosyl-L-methionine binding leads to rapid oxidation of the [4Fe-4S] cluster and production of 5'-deoxyadenosine [Challand 2013]; methylation at C8 is similar to that at C2, cf. EC 2.1.1.192 [Wang 2013]; 2 S-adenosyl-L-methionine + adenine2503 in 23S rRNA + 2 reduced [2Fe-2S] ferredoxin -> S-adenosyl-L-homocysteine + L-methionine + 5'-deoxyadenosine + 8-methyladenine2503 in 23S rRNA + 2 oxidized [2Fe-2S] ferredoxin [Boal 2011b]
Substrates and products in Staphylococcus aureus: 2 S-adenosyl-L-methionine + adenine2503 in 23S rRNA + 2 reduced [4Fe-4S] ferredoxin -> S-adenosyl-L-homocysteine + L-methionine + 5'-deoxyadenosine + 8-methyladenine2503 in 23S rRNA + 2 oxidized [4Fe-4S] ferredoxin (enzyme Cfr consumes two AdoMet equivalents per reaction cycle to support both methyl transfer to Cfr Cys338 (AdoMet1, step 1) and subsequently generation of the 59dA. radical (AdoMet2, step2)) [Challand 2013]; 2 S-adenosyl-L-methionine + adenine2503 in 23S rRNA + 2 reduced [4Fe-4S] ferredoxin -> S-adenosyl-L-homocysteine + L-methionine + 5'-deoxyadenosine + 8-methyladenine2503 in 23S rRNA + 2 oxidized [4Fe-4S] ferredoxin (two S-adenosyl-L-methionine molecules serve as the cofactor by providing the 5'-deoxyadenosyl radical for substrate activation and the methyl) [Wang 2013]; the enzyme employs a [4Fe-4S] cluster to supply the requisite electron for reductive cleavage of SAM, usually to L-methionine and a 5'-deoxyadenosyl 5'-radical. SAM is the source of both the 5'-deoxyadenosyl 5'-radical and the appended methyl group [Boal 2011b]
Cofactors in Staphylococcus aureus: S-adenosyl-L-methionine [LaMarre 2011, Boal 2011b]; Ferredoxin (enzyme Cfr contains a single [4Fe-4S] cluster that binds two separate molecules of S-adenosyl-L-methionine during the reaction cycle) [Challand 2013]; S-adenosyl-L-methionine (enzyme Cfr contains a single [4Fe-4S] cluster that binds two separate molecules of S-adenosyl-L-methionine during the reaction cycle) [Challand 2013]; Ferredoxin [Wang 2013]; S-adenosyl-L-methionine (dependent on) [Wang 2013]; reduced [2Fe-2S] ferredoxin [Boal 2011b]
Metals and ions in Staphylococcus aureus: Mg2+ (required) [LaMarre 2011]
KM in Staphylococcus aureus: energy profile and thermodynamics, overview [Wang 2013]
Function in Staphylococcus aureus: acquisition of the cfr gene does not produce any appreciable reduction in the cell growth rate, analysis of fitness cost of cfr expression, overview. Genes ermB and cfr are coexpressed under the Perm promoter in the mlr operon. Dimethylation of A2058 by the Erm methyltransferase increases the fitness cost associated with Cfr-mediated modification of A2503 [LaMarre 2011]; physiological function (rRNA methyltransferase Cfr that methylates the conserved 23S rRNA residue A2503, located in a functionally critical region of the ribosome, confers resistance to an array of ribosomal antibiotics, including linezolid) [LaMarre 2011]; the presence of a methyl group on Cfr Cys338 is a key determinant of the activity of the enzyme towards S-adenosyl-L-methionine, thus enabling a single active site to support two distinct modes of S-adenosyl-L-methionine cleavage [Challand 2013]; physiological function (enzyme Cfr methylates adenosine 2503 of the 23S rRNA in the peptidyltransferase centre (P-site) of the bacterial ribosome. This modification protects host bacteria, notably methicillin-resistant Staphylococcus aureus (MRSA), from numerous antibiotics, including agents (e.g. linezolid, retapamulin)) [Challand 2013]; evolution (enzyme Cfr belongs to the radical SAM (RS) superfamily of enzymes, catalysts that use S-adenosyl-L-methionine (SAM) as an oxidant to perform difficult and often complex transformations by radical mechanisms. RS superfamily enzymes employ a [4Fe-4S] cluster to supply the requisite electron for reductive cleavage of SAM, usually to L-methionine and a 5'-deoxyadenosyl 5'-radical. Similar enzyme RlmN (EC 2.1.1.192) is proposed to be an evolutionary precursor to Cfr. Residues conserved among both enzymes in a pairwise alignment of Escherichia coli RlmN and Staphylococcus aureus Cfr are mapped onto the RlmN structure. The catalytic residues in the active site are strictly conserved as are most of the surrounding residues within the core of the barrel, supporting the proposal that the enzymes use a common mechanism for C-methylation. The high degree of sequence conservation near the active site suggests that methylation site specificity during the reaction may be controlled in part by more distant structural elements. In Cfr, two large conformationally flexible regions in the RlmN structure are absent) [Boal 2011b]; evolution (RlmN and Cfr belong to the radical SAM (RS) superfamily of enzymes. RlmN is proposed to be an evolutionary precursor to Cfr. The catalytic residues in theactive site are strictly conserved as are most of the surrounding residues within the core of the barrel) [Boal 2011b]
Function in Staphylococcus aureus: metabolism (methyl transfer is essential in the synthesis of cellular metabolites and clinically relevant natural products, and in the modification of RNA, DNA, lipids, and proteins) [Boal 2011b]; structure-function analysis of RlmN from Escherichia coli (EC 2.1.1.192) compared to Cfr, Escherichia coli RlmN and Staphylococcus aureus Cfr are mapped onto the RlmN structure, detailed overview. The Cfr reaction proceeds by a ping-pong mechanism. The methyl group from one SAM molecule is initially appended to a conserved Cys residue by a typical SN2 displacement. This SAM-derived one carbon unit is then attached to the RNA by radical addition initiated by a 5'-deoxyadenosyl 5'-radical formed from a second molecule of SAM. The expected role of the radical is to abstract a hydrogen atom from the substrate, in this case the C8 (Cfr) hydrogen atom from A2503, activating the substrate for subsequent methylation. Finally, this covalent intermediate is resolved by formation of a disulfide bond between the methyl-carrying Cys (mCys) residue and a second conserved Cys residue. Cys 355 is a key catalytic residue that is methylated in the first step of the proposed mechanism [Boal 2011b]; physiological function (the radical SAM (RS) enzymes RlmN and Cfr methylate 23S ribosomal RNA, modifying the C2 or C8 position of adenosine 2503. The methyl groups are installed by a two-step sequence involving initial methylation of a conserved Cys residue (RlmN Cys 355) by SAM. Methyl transfer to the substrate requires reductive cleavage of a second equivalent of SAM. Cfr confers antibiotic resistance by methylating C8 of A2503) [Boal 2011b]
Source tissue in Staphylococcus aureus: in some clinical isolates, gene cfr is coexpressed with gene erm, which encodes a methyltransferase targeting another 23S rRNA residue, A2058 [LaMarre 2011]
Variants in Staphylococcus aureus: C119A (site-directed mutagenesis, the mutant Cfr is inactive, and mutant cells show no resistance against antibiotics) [LaMarre 2011]; insertion of the cfr region into the CM05 chromosome occurs at a beta/six site I recognition site. Identification of a subpopulation of cfr-negative CM05, CM05DELTA, arising from recombination between duplicate ermB regions, overview [Locke 2012]; C338A (site-directed mutagenesis, Cys338Ala Cfr binds S-adenosyl-L-methionine with equivalent affinity, oxidation of the [4Fe-4S] cluster is not observed) [Challand 2013]
pH optimum in Staphylococcus aureus: 7.5 (assay at) [LaMarre 2011]
Temperature optimum in Staphylococcus aureus: 37 °C (assay at) [LaMarre 2011]
Cloning in Staphylococcus aureus: gene gfr, ermB and cfr genes are naturally coexpressed under the Perm promoter in the mlr operon, expression of mlr results in modification of A2058 and A2503 in 23S rRNA and renders cells resistant to all clinically relevant antibiotics that target the large ribosomal subunit [LaMarre 2011]; gene cfr, while cfr is typically plasmid borne, in CM05 it is located on the chromosome and is coexpressed with ermB as part of the mlr operon. DNA and amino acid sequence determination and analysis and genetic organization, overview. The cfr-containing mlr operon is located within a 15.5-kb plasmid-like insertion into 23S rRNA allele 4. In the LZDs colonies, designated CM05DELTA, a recombination event involving the two ermB genes had occurred, resulting in the deletion of cfr and the 3= flanking region, cfr-istAS-istBS-ermB [Locke 2012]; gene cfr, recombinant expression of N-terminally His6-tagged enzyme in Escherichia coli strain +Rosetta2(DE3) [Challand 2013]
Names used in Staphylococcus aureus: Cfr [LaMarre 2011, Challand 2013, Wang 2013, Boal 2011b]

Protein in Clostridioides difficile: cfr (V5ZEZ1) (formerly Clostridium difficile, gene cfr) [Hansen 2015]; clinical isolate from Mexico [Stojkovic 2019]; cfr (V5ZEQ2) (the strain is resistant to erythromycin, chloramphenicol, clindamycin, florfenicol, linezolid, streptogramin A, and tiamulin) [Candela 2017]; cfr (V5ZEQ2) [Fitzsimmons 2016]
Natural substrates and products in Clostridioides difficile: 2 S-adenosyl-L-methionine + adenine2503 in 23S rRNA + 2 reduced [4Fe-4S] ferredoxin -> S-adenosyl-L-homocysteine + L-methionine + 5'-deoxyadenosine + 8-methyladenine2503 in 23S rRNA + 2 oxidized [4Fe-4S] ferredoxin [Hansen 2015]; 2 S-adenosyl-L-methionine + adenine2503 in 23S rRNA + 2 reduced [2Fe-2S] ferredoxin -> S-adenosyl-L-homocysteine + L-methionine + 5'-deoxyadenosine + 8-methyladenine2503 in 23S rRNA + 2 oxidized [2Fe-2S] ferredoxin [Stojkovic 2019, Candela 2017, Fitzsimmons 2016]
Substrates and products in Clostridioides difficile: in vitro assays with Escherichia coli RNA [Stojkovic 2019]; kinetic analysis of methylation of a 155mer rRNA substrate by Cfr enzymes under limiting and under excess substrate conditions initiated with a protein-based reductant, substrate sequence, overview [Fitzsimmons 2016]
Cofactors in Clostridioides difficile: Ferredoxin [Hansen 2015]; S-adenosyl-L-methionine [Hansen 2015, Stojkovic 2019, Candela 2017, Fitzsimmons 2016]; reduced [2Fe-2S] ferredoxin [Stojkovic 2019, Candela 2017, Fitzsimmons 2016]
Metals and ions in Clostridioides difficile: Mg2+ (required) [Stojkovic 2019, Fitzsimmons 2016]; Fe2+ (Clostridioides difficile Cfr contains an additional Cys-rich C-terminal domain that binds a mononuclear Fe2+ ion in a rubredoxin-type Cys4 motif. The rate of turnover is decreased upon disruption of the Fe2+-binding site by Zn2+ substitution or ligand mutation) [Fitzsimmons 2016]
KM in Clostridioides difficile: kinetic analysis, overview [Fitzsimmons 2016]
Function in Clostridioides difficile: physiological function (the Cfr RNA methyltransferase causes multiple resistances to peptidyl transferase inhibitors by methylation of A2503 23S rRNA) [Hansen 2015]; evolution (three cfr-like genes implicated in antibiotic resistance have been described, two of which, cfr(B) and cfr(C), have been sporadically detected in Clostridium difficile. The methylase activity of Cfr(C) has not been confirmed. cfr(B), cfr(C), and a cfr-like genes show only 51 to 58% protein sequence identity to Cfr and Cfr-like enzymes in clinical Clostridium difficile isolates recovered across nearly a decade in Mexico, Honduras, Costa Rica, and Chile. This resistance gene is termed cfr(E). The predicted protein sequence of Cfr(E) shows homology to C8 RNA-methylating enzymes. Enzymes Cfr(C) or Cfr(E) are determined to methylate A2503 at the C8 position. The cfr-like gene of isolate DF11 (Cfr(E))is found integrated into an undescribed MGE that shows partial hits to genomic sequences of various intestinal Firmicutes, but in all cases, shared regions do not include cfr(E) or its adjacent genes, overview) [Stojkovic 2019]; physiological function (Cfr is a radical S-adenosyl-L-methionine (SAM) enzyme that confers cross-resistance to antibiotics targeting the 23S rRNA through hypermethylation of nucleotide A2503) [Stojkovic 2019]; gene cfr(C) is mainly confined in Clostridium difficile within polymorphic environments suggesting that this microorganism is a reservoir for PhLOPSA resistance. In silico analysis shows cfr(C) in 19 out of 274 Clostridium difficile genomes. This gene is also detected by PCR analysis in 9 out of 80 Clostridium difficile from a laboratory strain collection according to resistance to linezolid and florfenicol [Candela 2017]; physiological function (gene cfr(C) confers linezolid resistance is common in Clostridium difficile. Clostridium difficile strain T10 is resistant to erythromycin, chloramphenicol, clindamycin, florfenicol, linezolid, streptogramin A, and tiamulin due to methylation of 23S rRNA at A2503) [Candela 2017]; evolution (analysis of RNA methylation by phylogenetically diverse Cfr radical SAM enzymes reveals an ironbinding accessory domain in a clostridial enzyme. Sequence comparisons and phylogenetic analysis and tree, overview. Cfr homologues from Bacillus amyloliquefaciens, Enterococcus faecalis, Paenibacillus lautus, and Clostridioides difficile act as C8 adenine RNA methylases in biochemical assays. Clostridioides difficile Cfr contains an additional Cys-rich C-terminal domain that binds a mononuclear Fe2+ ion in a rubredoxin-type Cys4 motif, which has an important purpose for the observed C-terminal iron in the native fusion protein. Bioinformatic analysis of the Clostridioides difficile Cfr Cys-rich domain shows that it is widespread (about 1400 homologues) as a stand-alone gene in pathogenic or commensal Bacilli and Clostridia, with >10% encoded adjacent to a predicted radical SAM RNA methylase) [Fitzsimmons 2016]
Function in Clostridioides difficile: malfunction (Clostridioides difficile Cfr contains an additional Cys-rich C-terminal domain that binds a mononuclear Fe2+ ion in a rubredoxin-type Cys4 motif. The C-terminal domain can be truncated with minimal impact on Cfr activity, but the rate of turnover is decreased upon disruption of the Fe2+-binding site by Zn2+ substitution or ligand mutation) [Fitzsimmons 2016]; physiological function (Cfr is a radical S-adenosylmethionine (SAM) RNA methylase linked to multidrug antibiotic resistance in bacterial pathogens. It catalyzes a chemically challenging C-C bond-forming reaction to methylate C8 of A2503 (Escherichia coli numbering) of 23S rRNA during ribosome assembly) [Fitzsimmons 2016]
pH optimum in Clostridioides difficile: 8 (assay at) [Stojkovic 2019, Fitzsimmons 2016]
Temperature optimum in Clostridioides difficile: 37 °C (assay at) [Stojkovic 2019, Fitzsimmons 2016]
Cloning in Clostridioides difficile: gene cfr, The Cfr-like protein in Peptoclostridium difficile is hosted by a transposon, and the same gene is found in other strains, sequence comparisons, overview. Recombinant expression in Escherichia coli strain AS19 which then shows elevated MIC values for five classes of antibiotics, and recombinant expression in rlmN-deficient Escherichia coli strain JW2505-1 [Hansen 2015]; gene cfr(E), DNA and amino acid sequence determination and analysis, genotyping, sequence comparisons and phylogenetic analysis of different cfr gene variants, recombinant expression of tagged enzyme Cfr(E) in Escherichia coli strain Rosetta(DE3)pLysS [Stojkovic 2019]; gene cfr(C), DNA and amino acid sequence determination and analysis, the cfr-like is cloned in Clostridium difficile strain 630DELTAerm in which it confers resistance to phenicols, lincosamides, oxazolidinones, pleuromutilins, and streptogramin A (PhLOPSA) [Candela 2017]; gene cfr, sequence comparisons and phylogenetic analysis and tree, overview [Fitzsimmons 2016]
Purification in Clostridioides difficile: recombinant tagged enzyme Cfr(E) from Escherichia coli strain Rosetta(DE3)pLysS by metal chelating chromatography [Stojkovic 2019]
Names used in Clostridioides difficile: Cfr [Hansen 2015, Stojkovic 2019, Candela 2017, Fitzsimmons 2016]; Cfr-like protein [Hansen 2015]; Cfr(E) [Stojkovic 2019]; antibiotic resistance protein [Candela 2017]; cfr(C) [Candela 2017]; cfr-like [Candela 2017]; radical S-adenosylmethionine methylase [Candela 2017]; RS methylase [Candela 2017]; C8 adenine RNA methylase [Fitzsimmons 2016]; Cd Cfr [Fitzsimmons 2016]

References:
[Long 2006] Long, K.S.; Poehlsgaard, J.; Kehrenberg, C.; Schwarz, S.; Vester, B. The Cfr rRNA methyltransferase confers resistance to phenicols, lincosamides, oxazolidinones, pleuromutilins, and streptogramin A antibiotics (2006), Antimicrob. Agents Chemother., 50, 2500-2505.
[Yan 2010] Yan, F.; LaMarre, J.M.; R๖hrich, R.; Wiesner, J.; Jomaa, H.; Mankin, A.S.; Fujimori, D.G. RlmN and Cfr are radical SAM enzymes involved in methylation of ribosomal RNA (2010), J. Am. Chem. Soc., 132, 3953-3964.
[Kehrenberg 2005] Kehrenberg, C.; Schwarz, S.; Jacobsen, L.; Hansen, L.H.; Vester, B. A new mechanism for chloramphenicol, florfenicol and clindamycin resistance: methylation of 23S ribosomal RNA at A2503 (2005), Mol. Microbiol., 57, 1064-1073.
[Kaminska 2009] Kaminska, K.H.; Purta, E.; Hansen, L.H.; Bujnicki, J.M.; Vester, B.; Long, K.S. Insights into the structure, function and evolution of the radical-SAM 23S rRNA methyltransferase Cfr that confers antibiotic resistance in bacteria (2009), Nucleic Acids Res., 38, 1652-1663.
[Yan 2011] Yan, F.; Fujimori, D.G. RNA methylation by radical SAM enzymes RlmN and Cfr proceeds via methylene transfer and hydride shift (2011), Proc. Natl. Acad. Sci. USA, 108, 3930-3934.
[Boal 2011a] Boal, A.K.; Grove, T.L.; McLaughlin, M.I.; Yennawar, N.H.; Booker, S.J.; Rosenzweig, A.C. Structural basis for methyl transfer by a radical SAM enzyme (2011), Science, 332, 1089-1092.
[Grove 2011] Grove, T.L.; Benner, J.S.; Radle, M.I.; Ahlum, J.H.; Landgraf, B.J.; Krebs, C.; Booker, S.J. A radically different mechanism for S-adenosylmethionine-dependent methyltransferases (2011), Science, 332, 604-607.
[LaMarre 2011] LaMarre, J.M.; Locke, J.B.; Shaw, K.J.; Mankin, A.S. Low fitness cost of the multidrug resistance gene cfr (2011), Antimicrob. Agents Chemother., 55, 3714-3719.
[Locke 2012] Locke, J.B.; Rahawi, S.; Lamarre, J.; Mankin, A.S.; Shaw, K.J. Genetic environment and stability of cfr in methicillin-resistant Staphylococcus aureus CM05 (2012), Antimicrob. Agents Chemother., 56, 332-340.
[Challand 2013] Challand, M.R.; Salvadori, E.; Driesener, R.C.; Kay, C.W.; Roach, P.L.; Spencer, J. Cysteine methylation controls radical generation in the Cfr radical AdoMet rRNA methyltransferase (2013), PLoS ONE, 8, e67979.
[Hansen 2015] Hansen, L.H.; Vester, B. A cfr-like gene from Clostridium difficile confers multiple antibiotic resistance by the same mechanism as the cfr gene (2015), Antimicrob. Agents Chemother., 59, 5841-5843.
[Wang 2013] Wang, C.; Yang, X.; Wang, E.; Li, B. Quantum chemistry studies of adenosine 2503 methylation by S-adenosylmethionine-dependent enzymes (2013), Int. J. Quantum Chem., 113, 1409-1415.
[Stojkovic 2019] Stojkovic, V.; Ulate, M.F.; Hidalgo-Villeda, F.; Aguilar, E.; Monge-Cascante, C.; Pizarro-Guajardo, M.; Tsai, K.; Tzoc, E.; Camorlinga, M.; Paredes-Sabja, D.; Quesada-Gomez, C.; Fujimori, D.G.; Rodriguez, C. cfr(B), cfr(C), and a new cfr-like gene, cfr(E), in Clostridium difficile strains recovered across Latin America (2019), Antimicrob. Agents Chemother., 64, e01074-19 .
[Candela 2017] Candela, T.; Marvaud, J.; Nguyen, T.; Lambert, T. A cfr-like gene cfr(C) conferring linezolid resistance is common in Clostridium difficile (2017), Int. J. Antimicrob. Agents, 50, 496-500 .
[Fitzsimmons 2016] Fitzsimmons, C.M.; Fujimori, D.G. Determinants of tRNA recognition by the radical SAM enzyme RlmN (2016), PLoS ONE, 11, e0167298 .
[Boal 2011b] Boal, A.K.; Grove, T.L.; McLaughlin, M.I.; Yennawar, N.H.; Booker, S.J.; Rosenzweig, A.C. Structural basis for methyl transfer by a radical SAM enzyme (2011), Science, 332, 1089-1092 .
[Schwalm 2016] Schwalm, E.; Grove, T.; Booker, S.; Boal, A. Crystallographic capture of a radical S-adenosylmethionine enzyme in the act of modifying tRNA (2016), Science, 352, 309-312 .